EC 1.1.1.358: 2-dehydropantolactone reductase (BRENDA)
Reaction: (R)-pantolactone + NADP+ = 2-dehydropantolactone + NADPH + H+
Class: Oxidoreductases > Acting on the CH-OH group of donors > With NAD+ or NADP+ as acceptor
Synonyms: CduCPR, conjugated polyketone reductase, conjugated polyketone reductase C2, CorCPR, CPR, CPR-01, CPR-C1, CPR-C2, ketopantoyl-lactone reductase, NADPH-dependent conjugated polyketone reductase, NADPH-dependent ketopantoyl lactone reductase
MetaCyc pathways: phosphopantothenate biosynthesis II

Protein:
- Candida parapsilosis, Candida parapsilosis IFO 0708, Candida orthopsilosis, Candida orthopsilosis Co 90-125 [Hata 1989, Wang 2019]
- CPR-C2 (B9WJQ5); Candida dubliniensis, Candida dubliniensis ATCC MYA-646, Candida dubliniensis CBS 7987, Candida dubliniensis CD36, Candida dubliniensis NCPF 3949, Candida dubliniensis NRRL Y-17841 [Cheng 2019, Cheng 2020]
- cpr-c2 (Q76L36); Candida parapsilosis, Candida parapsilosis IFO 0708 [Yamamura 2009, Qin 2013a, Qin 2013b]
- cpr-c2 (Q76L36), cpr-c1 (Q76L37); Candida parapsilosis, Candida parapsilosis IFO 0708 [Kataoka 2004]

Reaction and mechanism:
- (R)-pantolactone + NADP+ = 2-dehydropantolactone + NADPH + H+ (catalytic mechanism of (R)-pantolactone synthesis, overview. The conserved catalytic triad is formed by residues Thr30, Tyr66 and His128. Tyr66 functions as a proton donor following hydrogen transfer from NADPH. Thr30 and His128 are critical residues to bind and orient 2-dehydropantolactone (KPL). The phenolic hydroxyl group of Tyr66 forms the hydrogen bond with the C5 carbonyl oxygen of 2-dehydropantolactone. The HR of NADPH could just attack the si-face of the carbonyl group, which results in the formation of (R)-pantolactone. The alpha-amino group and the hydroxyl group of Thr30 form hydrogen bonds with the C4 carbonyl oxygen of KPL, and the epsilon-amino group of Lys33 formes the hydrogen bond with the O2 of KPL. In addition, the hydrophobic interaction of His128, Val165 and Phe302 with two methyl groups of KPL might facilitate the substrate binding); Candida dubliniensis [Cheng 2019]
- (R)-pantolactone + NADP+ = 2-dehydropantolactone + NADPH + H+ (enzyme CorCPR has a catalytic tetrad D-Y-K-H, and the detailed catalytic mechanism is clarified by molecular docking, overview); Candida orthopsilosis [Wang 2019]

Natural substrates and products:
- 2-dehydropantolactone + NADPH + H+ -> (R)-pantolactone + NADP+; Candida parapsilosis, Candida parapsilosis IFO 0708, Candida dubliniensis, Candida dubliniensis ATCC MYA-646, Candida dubliniensis CD36, Candida dubliniensis NCPF 3949, Candida dubliniensis NRRL Y-17841, Candida dubliniensis CBS 7987, Candida orthopsilosis, Candida orthopsilosis Co 90-125 [Kataoka 2004, Yamamura 2009, Qin 2013b, Cheng 2019, Wang 2019, Cheng 2020]
- 2-dehydropantolactone + NADPH + H+ => (R)-pantolactone + NADP+; Candida parapsilosis, Candida parapsilosis IFO 0708 [Hata 1989, Qin 2013a]

Substrates and products:
- enzyme CduCPR shows high catalytic activity and stereoselectivity using 2-dehydropantolactone (KPL) as the substrate. In a continuous feeding reaction, 200 mM ketopantolactone is reduced to (R)-pantolactone with 98% conversion and 99% enantiomeric excess within 2.0 h by the purified recombinant enzyme; Candida dubliniensis, Candida dubliniensis ATCC MYA-646, Candida dubliniensis CD36, Candida dubliniensis NCPF 3949, Candida dubliniensis NRRL Y-17841, Candida dubliniensis CBS 7987 [Cheng 2019]
- product identification and quantification by gas chromatography. Optimization of the reaction conditions for the synthesis of (R)-(-)-pantolactone; Candida dubliniensis, Candida dubliniensis ATCC MYA-646, Candida dubliniensis CD36, Candida dubliniensis NCPF 3949, Candida dubliniensis NRRL Y-17841, Candida dubliniensis CBS 7987 [Cheng 2020]
- the aldo-keto reductase (AKR) can catalyze ketopantoyl lactone to optically active (R)-pantolactone. A putative catalytic mechanism is proposed that Tyr63 acts as a general acid. No activity of recombinant CorCPR with typical AKR substrates such as p-nitrobenzaldehyde. Other alpha-oxoesters are not the optimal substrates of CorCPR due to the relatively low activities and low stereoselectivities; Candida orthopsilosis, Candida orthopsilosis Co 90-125 [Wang 2019]
- 1-methylisatin + NADPH + H+ -> ? (86% of the activity compared to isatin); Candida parapsilosis [Hata 1989]
- 2-dehydropantolactone + NADPH + H+ -> (R)-pantolactone + NADP+ (recombinant CorCPR exhibited a high catalytic activity for the synthesis of (R)-pantolactone ((R)-PL) from 2-dehydropantolactone (KPL). The activity assay is performed using purified CorCPR and crude recombinant GDH in a single batch reaction. GDH is used to complete the enzyme-coupled NADPH regeneration system. CPR-01 form Candida orthopsilosis Co 90-125 exhibits excellent enantioselectivity (enantiomeric excess of over 99%). CorCPR exhibits the highest activity and stereoselectivity toward KPL); Candida orthopsilosis, Candida orthopsilosis Co 90-125 [Wang 2019]
- 2-dehydropantolactone + NADPH + H+ => (R)-pantolactone + NADP+ (69% of the activity compared to isatin. The stereospecificity for NADPH is not known. Activity with NADH is 2% compared to the activity with NADPH); Candida parapsilosis [Hata 1989]
- 5-methylisatin + NADPH + H+ -> ? (108% of the activity compared to isatin); Candida parapsilosis [Hata 1989]
- camphorquinone + NADPH + H+ -> ? (97% of the activity compared to isatin); Candida parapsilosis [Hata 1989]
- isatin + NADPH + H+ -> ?; Candida parapsilosis [Hata 1989]

Cofactors:
- NADPH; Candida parapsilosis, Candida dubliniensis [Kataoka 2004, Yamamura 2009, Cheng 2019, Cheng 2020]
- NADPH (NADPH is embedded in the coenzyme binding groove in an extended conformation, and the nicotinamide ring positioned at the bottom of the substrate binding cavity. The adenosine 2'-phosphate group is bound to the side chains of Lys28, Ser263 and Arg267 of CorCPR); Candida orthopsilosis [Wang 2019]
- NADPH (activity with NADH is 2% compared to the activity with NADPH); Candida parapsilosis [Hata 1989]
- NADPH (dependent on); Candida parapsilosis [Qin 2013a, Qin 2013b]

Metals and ions:
- Ni2+ and Ca2+ have almost no influence on the activity of CorCPR; Candida orthopsilosis [Wang 2019]

Inhibitors (-):
- 2-dehydropantolactone (competitive versus isatin); Candida parapsilosis [Hata 1989]
- 3,4-Dihydroxy-3-cyclobutene-1,2-dione (uncompetitive); Candida parapsilosis [Hata 1989]
- Ag+ (complete inhibition at 1 mM); Candida dubliniensis, Candida orthopsilosis [Cheng 2019, Wang 2019]
- Al3+ (83%% inhibition, reduction of 2-dehydropantolactone); Candida parapsilosis [Hata 1989]
- Ca2+ (5.4% inhibition at 1 mM); Candida dubliniensis [Cheng 2019]
- Cd2+ (97% inhibition, reduction of 2-dehydropantolactone); Candida parapsilosis [Hata 1989]
- Co2+; Candida orthopsilosis [Wang 2019]
- Co2+ (24.7% inhibition at 1 mM); Candida dubliniensis [Cheng 2019]
- Cu2+; Candida orthopsilosis [Wang 2019]
- Cu2+ (70.3% inhibition at 1 mM); Candida dubliniensis [Cheng 2019]
- Cu2+ (completely inhibits reduction of 2-dehydropantolactone); Candida parapsilosis [Hata 1989]
- cyclohexenediol-1,2,3,4-tetraone (uncompetitive); Candida parapsilosis [Hata 1989]
- EDTA; Candida orthopsilosis [Wang 2019]
- EDTA (14.3% inhibition at 1 mM); Candida dubliniensis [Cheng 2019]
- Fe2+; Candida orthopsilosis [Wang 2019]
- Fe2+ (33.2% inhibition at 1 mM); Candida dubliniensis [Cheng 2019]
- Hg2+ (completely inhibits reduction of 2-dehydropantolactone); Candida parapsilosis [Hata 1989]
- iodoacetate (1 mM, 49% inhibition); Candida parapsilosis [Hata 1989]
- Mg2+; Candida orthopsilosis [Wang 2019]
- Mg2+ (22.4% inhibition at 1 mM); Candida dubliniensis [Cheng 2019]
- Mn2+; Candida orthopsilosis [Wang 2019]
- Mn2+ (43.2% inhibition at 1 mM); Candida dubliniensis [Cheng 2019]
- Ni2+ (11.5% inhibition at 1 mM); Candida dubliniensis [Cheng 2019]
- p-chloromercuribenzoate (0.1 mM, 72% inhibition); Candida parapsilosis [Hata 1989]
- parabanic acid (uncompetitive); Candida parapsilosis [Hata 1989]
- Pb2+ (complete inhibition at 1 mM); Candida dubliniensis, Candida orthopsilosis [Cheng 2019, Wang 2019]
- quercetin (0.1 mM, 94% inhibition); Candida parapsilosis [Hata 1989]
- Zn2+; Candida orthopsilosis [Wang 2019]
- Zn2+ (89.2% inhibition at 1 mM); Candida dubliniensis [Cheng 2019]
- Zn2+ (completely inhibits reduction of 2-dehydropantolactone); Candida parapsilosis [Hata 1989]

Ki:
- 0.0002 mM for cyclohexenediol-1,2,3,4-tetraone (pH 7.0, 30°C, substrate: isatin); Candida parapsilosis [Hata 1989]
- 0.0014 mM for 3,4-Dihydroxy-3-cyclobutene-1,2-dione (pH 7.0, 30°C, substrate: isatin); Candida parapsilosis [Hata 1989]
- 0.19 mM for 2-dehydropantolactone (pH 7.0, 30°C, substrate: isatin); Candida parapsilosis [Hata 1989]
- 3.14 mM for parabanic acid (pH 7.0, 30°C, substrate: isatin); Candida parapsilosis [Hata 1989]

KM:
- Michaelis-Menten kintics; Candida orthopsilosis [Wang 2019]
- 0.014 mM for isatin (pH 7.0, 30°C); Candida parapsilosis [Hata 1989]
- 0.016 mM for 5-methylisatin (pH 7.0, 30°C); Candida parapsilosis [Hata 1989]
- 0.085 mM for 1-methylisatin (pH 7.0, 30°C); Candida parapsilosis [Hata 1989]
- 0.333 mM for 2-dehydropantolactone (pH 7.0, 30°C); Candida parapsilosis [Hata 1989]
- 0.484 mM for 2-dehydropantolactone (pH 7.0, 30°C, recombinant free enzyme); Candida dubliniensis [Cheng 2020]
- 0.484 mM for 2-dehydropantolactone (pH 7.0, 30°C, recombinant wild-type enzyme); Candida dubliniensis [Cheng 2019]
- 0.886 mM for 2-dehydropantolactone (pH 7.0, 30°C, recombinant immobilized enzyme); Candida dubliniensis [Cheng 2020]
- 1.3 mM for 2-dehydropantolactone (pH 7.0, 30°C, recombinant enzyme); Candida orthopsilosis [Wang 2019]
- 20.4 mM for 2-dehydropantolactone (pH 7.0, 30°C, recombinant mutant H128A); Candida dubliniensis [Cheng 2019]
- 3.5 mM for 2-dehydropantolactone (pH 7.0, 30°C, recombinant mutant T30A); Candida dubliniensis [Cheng 2019]

kcat:
- 13.6 s-1 for 2-dehydropantolactone (pH 7.0, 30°C, recombinant immobilized enzyme); Candida dubliniensis [Cheng 2020]
- 15.5 s-1 for 2-dehydropantolactone (pH 7.0, 30°C, recombinant mutant T30A); Candida dubliniensis [Cheng 2019]
- 59 s-1 for 2-dehydropantolactone (pH 7.0, 30°C, recombinant free enzyme); Candida dubliniensis [Cheng 2020]
- 59 s-1 for 2-dehydropantolactone (pH 7.0, 30°C, recombinant wild-type enzyme); Candida dubliniensis [Cheng 2019]
- 6.01 s-1 for 2-dehydropantolactone (pH 7.0, 30°C, recombinant mutant H128A); Candida dubliniensis [Cheng 2019]

kcat/KM:
- 0.295 mM-1 s-1 for 2-dehydropantolactone (pH 7.0, 30°C, recombinant mutant H128A); Candida dubliniensis [Cheng 2019]
- 121.9 mM-1 s-1 for 2-dehydropantolactone (pH 7.0, 30°C, recombinant free enzyme); Candida dubliniensis [Cheng 2020]
- 121.9 mM-1 s-1 for 2-dehydropantolactone (pH 7.0, 30°C, recombinant wild-type enzyme); Candida dubliniensis [Cheng 2019]
- 15.35 mM-1 s-1 for 2-dehydropantolactone (pH 7.0, 30°C, recombinant immobilized enzyme); Candida dubliniensis [Cheng 2020]
- 4.43 mM-1 s-1 for 2-dehydropantolactone (pH 7.0, 30°C, recombinant mutant T30A); Candida dubliniensis [Cheng 2019]

Specific activity:
- 173 µmol/min/mg (pH 7.0, 30°C, substrate: 2-dehydropantolactone); Candida parapsilosis [Hata 1989]
- 22 µmol/min/mg (purified immobilized enzyme CduCPR, pH 7.0, 30°C); Candida dubliniensis [Cheng 2020]
- 251 µmol/min/mg (pH 7.0, 30°C, substrate: isatin); Candida parapsilosis [Hata 1989]
- 49.1 µmol/min/mg (purified free enzyme CduCPR, pH 7.0, 30°C); Candida dubliniensis [Cheng 2020]

Function:
- docking analysis and structure homology modeling of CorCPR, the crystal structure of CPR-C2 from Candida parapsilosis strain IFO 0708 (PDB ID 3VXG, resolution 1.7 A) is used as the model structure, overview. KPL is docked into the substrate binding pocket. The model predicts that the C3 carbonyl oxygen of KPL forms hydrogen bond with the side chains of Tyr63, and the alpha-amino group of Thr27 also forms a hydrogen bond with C2 carbonyl oxygen. The catalytic tetrads of CorCPR are Asp58, Tyr63, Lys88 and His125. Tyr63 acts as a general acid, and His125 facilitates proton donation, the phenolic hydroxy group of Tyr63 provide general acid catalytic assistance to carbonyl group of KPL, and residues Asp 58 and Tys88 are responsible for the hydrogen transfer. The stereospecificity of CorCPR is respected to the pro-R hydrogen at C4 of the nicotinamide ring and the pseudo re-side attack of the hydride on the carbonyl group. In addition, the formation of hydrogen bond between Thr27 and the C2 carbonyl oxygen of KPL plays an important role in substrate recognition; Candida orthopsilosis [Wang 2019]
- homology modeled structure of CduCPR and molecular docking analysis, overview; Candida dubliniensis [Cheng 2019]
- evolution (enzyme CduCPR belongs to the aldo-keto reductase superfamily); Candida dubliniensis [Cheng 2019]
- evolution (enzyme CorCPR belongs to the AKR3C family of AKR superfamily, it also contains the conserved GXGT/SX motif of the AKR superfamily); Candida orthopsilosis [Wang 2019]

Variants:
- an effective biocatalytic cascade was developed by encapsulating a conjugated polyketone reductase (CPR), glucose dehydrogenase (GDH) and the coenzyme NADP+ in organic-inorganic hybrid nanoflowers (hNFs) for the asymmetric reduction of oxopantolactone (KPL) to synthesize (R)-(-)-pantolactone ((R)-PL). When CduCPR and TgGDH are confined in the sodium alginate (SA)-coated hNFs [CduCPR/TgGDH-Ca3(PO4)2], both of them have excellent reusability and high stability. The SA-coated hNF reactor successfully catalyzes the asymmetric synthesis of (R)-PL, which exhibits satisfactory stereoselectivity and promotes reusability in repeated batches. The SA coating functioned to competently immobilize the coenzyme NADP+ on the CduCPR/TgGDH-Ca3(PO4)2 hNFs, which maintains the maximum bioactivity to synthesize (R)-PL without exogenous coenzyme addition. Method development, optimization, and evaluation, overview; Candida dubliniensis [Cheng 2020]
- D58A (4.82% activity compared to the wild type enzyme); Candida parapsilosis [Qin 2013a]
- F299A (19.1% activity compared to the wild type enzyme); Candida parapsilosis [Qin 2013a]
- F300A (17.8% activity compared to the wild type enzyme); Candida parapsilosis [Qin 2013a]
- H125A (1.5% activity compared to the wild type enzyme); Candida parapsilosis [Qin 2013a]
- H128A (site-directed mutagenesis, the mutant shows highly reduced activity compared to wild-type enzyme); Candida dubliniensis [Cheng 2019]
- K264A (65.7% activity compared to the wild type enzyme); Candida parapsilosis [Qin 2013a]
- K28A (71.1% activity compared to the wild type enzyme); Candida parapsilosis [Qin 2013a]
- K30A (55.1% activity compared to the wild type enzyme); Candida parapsilosis [Qin 2013a]
- K88A (inactive); Candida parapsilosis [Qin 2013a]
- R267A (8.43% activity compared to the wild type enzyme); Candida parapsilosis [Qin 2013a]
- T27A (5.75% activity compared to the wild type enzyme); Candida parapsilosis [Qin 2013a]
- T30A (site-directed mutagenesis, the mutant shows reduced activity compared to wild-type enzyme); Candida dubliniensis [Cheng 2019]
- Y63A (0.17% activity compared to the wild type enzyme); Candida parapsilosis [Qin 2013a]
- Y66A (site-directed mutagenesis, inactive mutant); Candida dubliniensis [Cheng 2019]

Subunits:
- x * 34491, isoform CPR-C1, calculated from amino acid sequence; Candida parapsilosis [Kataoka 2004]
- x * 34650, isoform CPR-C2, calculated from amino acid sequence; Candida parapsilosis [Kataoka 2004]
- x * 36000, isoform CPR-C2, SDS-PAGE; Candida parapsilosis [Kataoka 2004]
- x * 37000, about, recombinant His6-tagged enzyme, sequence calculation and SDS-PAGE; Candida orthopsilosis [Wang 2019]
- x * 38000, isoform CPR-C1, SDS-PAGE; Candida parapsilosis [Kataoka 2004]
- x * 40000, SDS-PAGE; Candida parapsilosis [Yamamura 2009]
- monomer (1 * 41600, SDS-PAGE); Candida parapsilosis [Hata 1989]

Molecular weight:
- 31000 Da (gel filtration); Candida parapsilosis [Hata 1989]
- 34491 Da (x * 34491, isoform CPR-C1, calculated from amino acid sequence); Candida parapsilosis [Kataoka 2004]
- 34650 Da (x * 34650, isoform CPR-C2, calculated from amino acid sequence); Candida parapsilosis [Kataoka 2004]
- 36000 Da (x * 36000, isoform CPR-C2, SDS-PAGE); Candida parapsilosis [Kataoka 2004]
- 38000 Da (x * 38000, isoform CPR-C1, SDS-PAGE); Candida parapsilosis [Kataoka 2004]
- 40000 Da (polyacrylamide gel electrophoresis); Candida parapsilosis [Hata 1989]
- 40000 Da (x * 40000, SDS-PAGE); Candida parapsilosis [Yamamura 2009]
- 41600 Da (1 * 41600, SDS-PAGE); Candida parapsilosis [Hata 1989]

pH optimum:
- 6.5 (recombinant enzyme); Candida dubliniensis, Candida orthopsilosis [Cheng 2019, Wang 2019, Cheng 2020]

pH range:
- 5.5-8.5 (over 40% of maximal activity within this range); Candida dubliniensis [Cheng 2019]
- 6-8 (over 40% of maximal activity within this range); Candida orthopsilosis [Wang 2019]

Temperature optimum:
- 40 °C (recombinant enzyme); Candida orthopsilosis [Wang 2019]
- 40-45 °C (recombinant enzyme); Candida dubliniensis [Cheng 2019, Cheng 2020]

Temperature range:
- 25-55 °C (over 40% of maximal activity within this range); Candida dubliniensis [Cheng 2019]
- 30-55 °C (over 50% of maximal activity within this range); Candida orthopsilosis [Wang 2019]

pI:
- 6.3 (electrofocussing); Candida parapsilosis [Hata 1989]

pH stability:
- 4 (30°C, 30 min, 33% loss of activity); Candida parapsilosis [Hata 1989]
- 6-10 (enzyme is stable); Candida parapsilosis [Hata 1989]

Thermal stability:
- 30 °C (purified recombinant His-tagged enzyme, pH 7.0, 7 h, about 90% activity remaining); Candida dubliniensis [Cheng 2019]
- 40 °C (pH 7.0, 10 min, 58% loss of activity); Candida parapsilosis [Hata 1989]
- 40 °C (purified recombinant His-tagged enzyme, pH 7.0, 7 h, about 50% activity remaining); Candida dubliniensis [Cheng 2019]
- 40-50 °C (purified recombinant His6-tagged enzyme, pH 7.0, half-lives of the enzyme at 40, 45 and 50°C are 6.3 h, 3.7 h and 52 min, respectively); Candida orthopsilosis [Wang 2019]
- 50 °C (purified recombinant His-tagged enzyme, pH 7.0, 7 h, about 10% activity remaining); Candida dubliniensis [Cheng 2019]
- 60 °C (pH 7.0, 10 min, 77% loss of activity); Candida parapsilosis [Hata 1989]

Crystal structure:
- apoenzyme and in complex with NADPH, sitting drop vapor diffusion method, using 0.1 M TrisHCl (pH 8.1) and 23% (w/v) polyethylene glycol 3350, at 20°C; Candida parapsilosis [Qin 2013a]
- sitting drop vapor diffusion method, using 0.1 M Tris-HCl (pH 8.5), 25% (w/v) PEG3350, and 0.2 M NaCl; Candida parapsilosis [Qin 2013b]
- sitting drop vapor diffusion method, using 0.1 M Tris-HCl pH 8.1 and 23% (w/v) PEG 3350; Candida parapsilosis [Yamamura 2009]

Cloning:
- expressed in Escherichia coli BL21(DE3) cells; Candida parapsilosis [Kataoka 2004]
- expressed in Escherichia coli Rosetta (DE3) cells; Candida parapsilosis [Yamamura 2009, Qin 2013a]
- expressed in Escherichia coli Rosetta(DE3) cells; Candida parapsilosis [Qin 2013b]
- gene CPR-C2, functional overexpression of N-terminally His6-tagged enzyme in Escherichia coli strain BL21(DE3); Candida dubliniensis [Cheng 2020]
- gene CPR-C2, functional overexpression of N-terminally His6-tagged wild-type enzyme in Escherichia coli strain BL21(DE3), recombinant expression of His6-tagged enzyme mutants in Escherichia coli; Candida dubliniensis [Cheng 2019]
- recombinant expression of N-terminally His6-tagged enzyme in Escherichia coli strain BL21(DE3); Candida orthopsilosis [Wang 2019]

Purification:
- Ni Sepharose column chromatography and Superdex 75 gel filtration; Candida parapsilosis [Yamamura 2009]
- Ni Sepharose column chromatography, Resource Q column chromatography, and Superdex 75 gel filtration; Candida parapsilosis [Qin 2013a, Qin 2013b]
- recombinant His6-tagged enzyme from Escherichia coli strain BL21(DE3) by nickel affinity chromatography and dialysis; Candida dubliniensis, Candida orthopsilosis [Cheng 2019, Wang 2019, Cheng 2020]

Application:
- synthesis (the enzyme has a potential application in the asymmetric synthesis of optically active (R)-pantothenate, synthetic method of (R)-pantothenate production through the stereoselective reduction of oxopantoyl lactone (KPL) by aldo-keto reductase (AKR). (R)-Pantolactone (PL) is a key chiral building block for the synthesis of calcium (R)-pantothenate (vitamin B5), (R)-panthenol, and (R)-pantetheine, which are used as food and feed additives, as well as ingredients in pharmaceutical and cosmetic compositions); Candida orthopsilosis [Wang 2019]
- synthesis (the recombinant CduCPR from Candida dubliniensis exhibits potential application in the asymmetric synthesis of (R)-pantolactone); Candida dubliniensis [Cheng 2019]

Names used:
- CduCPR; Candida dubliniensis [Cheng 2019, Cheng 2020]
- conjugated polyketone reductase; Candida parapsilosis, Candida orthopsilosis, Candida dubliniensis [Kataoka 2004, Qin 2013b, Wang 2019, Cheng 2020]
- conjugated polyketone reductase C2; Candida parapsilosis [Yamamura 2009, Qin 2013a]
- CorCPR; Candida orthopsilosis [Wang 2019]
- CPR; Candida dubliniensis [Cheng 2019, Cheng 2020]
- CPR-01; Candida orthopsilosis [Wang 2019]
- CPR-C1; Candida parapsilosis [Qin 2013b]
- CPR-C1 (isoform); Candida parapsilosis [Kataoka 2004]
- CPR-C2; Candida parapsilosis, Candida dubliniensis [Yamamura 2009, Qin 2013a, Cheng 2019, Cheng 2020]
- CPR-C2 (isoform); Candida parapsilosis [Kataoka 2004]
- ketopantoyl-lactone reductase; Candida parapsilosis [Hata 1989]
- NADPH-dependent conjugated polyketone reductase; Candida dubliniensis [Cheng 2019]
- NADPH-dependent ketopantoyl lactone reductase; Candida parapsilosis [Qin 2013a]

References:
[Hata 1989] Hata, H.; Shimizu, S.; Hattori, S.; Yamada, H. Ketopantoyl-lactone reductase from Candida parapsilosis: purification and characterization as a conjugated polyketone reductase (1989), Biochim. Biophys. Acta, 990, 175-181.
[Kataoka 2004] Kataoka, M.; Delacruz-Hidalgo, A.R.G.; Akond, M.A.; Sakuradani, E.; Kita, K.; Shimizu, S. Gene cloning and overexpression of two conjugated polyketone reductases, novel aldo-keto reductase family enzymes, of Candida parapsilosis. Investigation of hydroxamic acids as laccase-mediators for pulp bleaching (2004), Appl. Microbiol. Biotechnol., 64, 359-366.
[Yamamura 2009] Yamamura, A.; Maruoka, S.; Ohtsuka, J.; Miyakawa, T.; Nagata, K.; Kataoka, M.; Kitamura, N.; Shimizu, S.; Tanokura, M. Expression, purification, crystallization and preliminary X-ray analysis of conjugated polyketone reductase C2 (CPR-C2) from Candida parapsilosis IFO 0708 (2009), Acta Crystallogr. Sect. F, 65, 1145-1148.
[Qin 2013a] Qin, H.M.; Yamamura, A.; Miyakawa, T.; Kataoka, M.; Nagai, T.; Kitamura, N.; Urano, N.; Maruoka, S.; Ohtsuka, J.; Nagata, K.; Shimizu, S.; Tanokura, M. Structure of conjugated polyketone reductase from Candida parapsilosis IFO 0708 reveals conformational changes for substrate recognition upon NADPH binding (2013), Appl. Microbiol. Biotechnol., 98, 243-249.
[Qin 2013b] Qin, H.M.; Yamamura, A.; Miyakawa, T.; Kataoka, M.; Maruoka, S.; Ohtsuka, J.; Nagata, K.; Shimizu, S.; Tanokura, M. Crystal structure of conjugated polyketone reductase (CPR-C1) from Candida parapsilosis IFO 0708 complexed with NADPH (2013), Proteins, 81, 2059-2063.
[Cheng 2019] Cheng, P.; Wang, J.; Wu, Y.; Jiang, X.; Pei, X.; Su, W. Recombinant expression and molecular insights into the catalytic mechanism of an NADPH-dependent conjugated polyketone reductase for the asymmetric synthesis of (R)-pantolactone (2019), Enzyme Microb. Technol., 126, 77-85 .
[Wang 2019] Wang, J.; Cheng, P.; Wu, Y.; Wang, A.; Liu, F.; Pei, X. Discovery of a new NADPH-dependent aldo-keto reductase from Candida orthopsilosis catalyzing the stereospecific synthesis of (R)-pantolactone by genome mining (2019), J. Biotechnol., 291, 26-34 .
[Cheng 2020] Cheng, P.; Tang, M.; Chen, Z.; Liu, W.; Jiang, X.; Pei, X.; Su, W. Dual-enzyme and NADPH co-embedded organic-inorganic hybrid nanoflowers prepared using biomimetic mineralization for the asymmetric synthesis of ( R)-(-)-pantolactone (2020), React. Chem. Eng., 5, 1973-1980 .